Bioinformatic analysis of ATP-binding cassette subfamily A member 1 (ABCA1), revealing its preventive role in carotid plaque rupture and atherosclerosis progression during the inflammatory reaction
Differences between the Molecular Mechanisms Underlying Ruptured and Non-Ruptured Carotid Plaques, and the Significance of ABCA1. Sung Hyuk Heo, et al. J Stroke. 2018 Jan;20(1):80-91. PMC5836578, Figure 5

Bioinformatic analysis of ATP-binding cassette subfamily A member 1 (ABCA1), revealing its preventive role in carotid plaque rupture and atherosclerosis progression during the inflammatory reaction. Bioinformatic analysis demonstrated that ABCA1 is involved in the regulation of lipid transport and in further inflammatory reactions involved in atherosclerosis progression. The thickness of strings describes the strength of data confidence. Among the primary interactions of ABCA1, 10 proteins with the highest confidence scores are shown in the figure. The biological processes of ABCA1 are distinguished by different colors: regulation of lipid transport in red, regulation of cholesterol transport and homeostasis in green, and negative regulation of cytokine-mediated signaling pathway and immune response in yellow. The remaining proteins that interact with ABCA1 are depicted by white color. NR1H2, nuclear receptor subfamily 1 group H member 2; RXRG, retinoid X receptor gamma; RXRA, retinoid X receptor alpha; NR1H3, nuclear receptor subfamily 1 group H member 3; PRKACA, protein kinase A catalytic subunit alpha; PPARA, peroxisome proliferator-activated receptor alpha; NCOA1, nuclear receptor coactivator 1; APOA1, apolipoprotein A1; TBL1X, transducin beta like 1 X-linked; FABP1, fatty acid binding protein 1.

Possible Homo sapiens genes, matched automatically to the figure's text: NR1H2, RXRG, RXRA, ABCA1, NR1H3, PRKACA, NCOA1, PPARA, TBL1X, APOA1, FABP1
